Reaction: (S)-3-methyl-2-oxopentanoate + Enzyme N6-(lipoyl)lysine = CO2 + [Dihydrolipoyllysine-residue (2-methylpropanoyl)transferase] S-(2-methylbutanoyl)dihydrolipoyllysine
Not balanced or not checked.
Compounds:
- (S)-3-methyl-2-oxopentanoate (MNXM1363845; chebi:35146), C6H9O3, charge -1, SMILES CC[C@H](C)C(=O)C(=O)[O-]
- Enzyme N6-(lipoyl)lysine (MNXM741255; seedM:cpd19171), C8H14NOS2*, charge 0, SMILES [*]NC(=O)CCCCC1CCSS1
- CO2 (MNXM13; chebi:16526), CO2, charge 0, SMILES O=C=O
- [Dihydrolipoyllysine-residue (2-methylpropanoyl)transferase] S-(2-methylbutanoyl)dihydrolipoyllysine (MNXM738205; chebi:80224), C13H24NO2S2*, charge 0, SMILES [*]NC(=O)CCCCC(S)CCSC(=O)[C@@H](C)CC

The same reaction in each source database:
- ModelSEED: H+ + 3MOP + Enzyme N6-(lipoyl)lysine = CO2 + S-(2-Methylbutanoyl)-dihydrolipoamide-E

Names: (S)-3-Methyl-2-oxopentanoate:[dihydrolipoyllysine-residue (2-methylpropanoyl)transferase] lipoyllysine 2-oxidoreductase (decarboxylating, acceptor-2-methylpropanoylating)

Source identifiers: ModelSEED rxn39453
MetaNetX MNXR182960
